Organism: Neurospora crassa (strain ATCC 24698 / 74-OR23-1A / CBS 708.71 / DSM 1257 / FGSC 987)

Sub-pathway: dehydro-D-arabinono-1,4-lactone from D-arabinose
Step 2 of 2: Putative D-arabinono-1,4-lactone oxidase, gene alo-1, UniProt Q7SGY1, EC 1.1.3.37
  D-arabinono-1,4-lactone + O2 = dehydro-D-arabinono-1,4-lactone + H2O2 + H(+) [RHEA:23756]
  Cofactors: FAD
  Location: Mitochondrion membrane

Pathway: D-erythroascorbate biosynthesis (cofactor biosynthesis) in Neurospora crassa (strain ATCC 24698 / 74-OR23-1A / CBS 708.71 / DSM 1257 / FGSC 987).
